Pathway figure: Mechanistic model to show how MEQ inhibits triple-negative breast cancer (TNBC) angiogenesis by regulating the MTA2/SerRS/VEGFA axis
Paper: An isoflavone derivative potently inhibits the angiogenesis and progression of triple-negative breast cancer by targeting the MTA2/SerRS/VEGFA pathway. Xiaotong Zhang, et al. Cancer Biol Med. 2020 Aug 15;17(3):693-706. PMC7476100, F7
Automatic matches of the figure's words to Homo sapiens gene names (unchecked): MTA2, VEGFA, MAX, SIRT2

Caption: Mechanistic model to show how MEQ inhibits triple-negative breast cancer (TNBC) angiogenesis by regulating the MTA2/SerRS/VEGFA axis. The MTA2-containing NuRD deacetylase complex binds to the SerRS promoter to suppress its transcription, which allows more SerRS competitor, i.e., c-Myc proteins, to bind to the VEGFA promoter and activate VEGFA expression and tumor angiogenesis. MEQ interacts with MTA2 and may cause the release of the NuRD complex from the SerRS promoter, resulting in elevated expression of SerRS, which competes off the c-Myc and binds to the VEGFA promoter to suppress its transcription and inhibit tumor angiogenesis.
